mlpA
Bacillus subtilis 168, DBTBS 4.1

Genes
Genes Synonyms Direction Genome position Function COG ID
mlpA ymxG + 1742617..1743846 COG0612R

Operon evidence: Genome analysis
Reference: Chen NY, et al. (1993)

Promoters

No Data

Terminator

Terminator sequence Absolute position Position from stop codon Free energy [kcal/mol] Downstream of
GGAAAGCCTGCCCCATAATGGAGCAGGCATTTTTTAATCCCTTT
     >>>>>>>>>>   <<<<<<<<<<
1743855..1743877
9..31
-17.9
mlpA
